Target: ZNF689
Organism: Homo sapiens
Identifier: C0HLU2
Protein name: Transcriptional regulator SEHBP

Regulation collected from pathway and interaction resources:
Transcription factors without a cited paper, each regulates transcription of ZNF689: STAT1 [KEGG, PAZAR, DoRothEA confidence A]
Binding partners, no direction known: TRIM28 [HINT, HPRD; PMID 33961781, 35271311, 16568080]

Intercellular roles and location: intracellular